Ortholog: BRI1 kinase inhibitor 1
KEGG ortholog K14499
Symbol: BKI1

## Pathways
- Plant hormone signal transduction (map04075)

## Genes in model organisms
- Arabidopsis thaliana (thale cress): BKI1
- Oryza sativa japonica (Japanese rice): 4345817, BIP119

## References
- Wang X and Chory J. Brassinosteroids regulate dissociation of BKI1, a negative regulator of BRI1 signaling, from the plasma membrane. Science 313:1118-22 (2006) PMID:16857903
